Pathway figure: Proposed signaling pathways and outcomes after stroke and administration of wt tPA or tPA-A.296-299 wt-tPA drives pathway toward the right leading to damage whereas tPA-A296-299 drives pathway towards the left and providing protection
Paper: tPA-A296-299 Prevents Impairment of Cerebral Autoregulation After Stroke Through LRP Dependent Increase in cAMP and p38. William M Armstead, et al. Stroke. ;47(8):2096-2102. PMC4961526, F5
Candidate Homo sapiens genes, from OCR of the figure and alias matching: HADHA, PLAT, RPSA, LRP1, PTPRA, MVP, CRK, MAPK14, MAPK1, AIMP2, GRAP2, AHSA1, POLDIP2, MAPK11, MAPK12, MAPK13
